THAP4 (Homo sapiens): relations recorded in Comparative Toxicogenomics Database

THAP4 is affected by Vitamin E [PMID 19244175]; aflatoxin B1 [PMID 27153756, 30157460]; all-trans-retinoic acid [PMID 33167477]; cisplatin [PMID 27594783]; copper(II) sulfate [PMID 19549813]; coumarin [PMID 35688186]; disodium selenite [PMID 18175754]; doxorubicin [PMID 29803840]; ethyl methanesulfonate [PMID 23649840]; formaldehyde [PMID 23649840]; menadione [PMID 20044591]; methyl methanesulfonate [PMID 23649840]; valproic acid [PMID 29154799].